OptFlux repository model iNJ661m: Methylcitrate Cycle
Organism: Mycobacterium tuberculosis H37Rv
3 reactions and 5 genes.

1. Methylcitrate synthase (MCS)
   H2O + Oxaloacetate + Propanoyl-CoA → Coenzyme-A + H + Methylcitrate  (cytoplasm)
   Genes: prpC [Rv1131]

2. Methylcitrate dehydratase (MCONT)
   Methylcitrate ⇌ Methylisocitrate  (cytoplasm)
   Genes: acn [Rv1475c] and prpD [Rv1130]

3. 2-methylisocitrate lyase (MCL)
   Methylisocitrate → Pyruvate + Succinate  (cytoplasm)
   Genes: aceAa [Rv1915] or icl1 [Rv0467]